A compound

[Properties]
  Formula: C10H14O2
  Exact mass: 166.0994
  Mol weight: 166.22

[Reactions]
  Myrtenal + H2O + Acceptor <=> this compound + Reduced acceptor (R06403, EC 1.2.-.-)

[Pathways]
  Pinene, camphor and geraniol degradation (map00907)

[Classification]
  Lipids > PR  Prenol lipids > PR01 Isoprenoids > PR0102 C10 isoprenoids (monoterpenes) > PR010212 Bicyclic monoterpenoids
  Phytochemical compounds > Terpenoids > Monoterpenoids (C10) > Cyclic monoterpenes

Name of this compound: Myrtenic acid
KEGG compound C11940
Also called: 6,6-Dimethylbicyclo[3.1.1]hept-2-ene-2-carboxylic acid

[Cross-references]
  CAS: 19250-17-0
  PubChem: 14101
  LIPIDMAPS: LMPR0102120024
  KNApSAcK: C00011042
  NIKKAJI: J14.071F
